Pathway: glycolysis
Organism: Yersinia pestis bv. Antiqua (strain Angola)

Class: Carbohydrate degradation

Sub-pathway: D-glyceraldehyde 3-phosphate and glycerone phosphate from D-glucose
Step 2 of 4: Glucose-6-phosphate isomerase, gene pgi (YpAngola_A3918), UniProt A9R536, EC 5.3.1.9
  alpha-D-glucose 6-phosphate = beta-D-fructose 6-phosphate [RHEA:11816]
  Location: Cytoplasm
  Function: Catalyzes the reversible isomerization of glucose-6-phosphate to fructose-6-phosphate.
  Evidence for the pathway: by sequence model
Step 3 of 4: ATP-dependent 6-phosphofructokinase, gene pfkA (YpAngola_A0088), UniProt A9R6A3, EC 2.7.1.11
  beta-D-fructose 6-phosphate + ATP = beta-D-fructose 1,6-bisphosphate + ADP + H(+) [RHEA:16109]
  Cofactors: Mg(2+)
  Regulation: Allosterically activated by ADP and other diphosphonucleosides, and allosterically inhibited by phosphoenolpyruvate.
  Location: Cytoplasm
  Function: Catalyzes the phosphorylation of D-fructose 6-phosphate to fructose 1,6-bisphosphate by ATP, the first committing step of glycolysis.
  Evidence for the pathway: by sequence model

Sub-pathway: D-glyceraldehyde 3-phosphate from glycerone phosphate
Step 1 of 1: Triosephosphate isomerase, gene tpiA (YpAngola_A0095), UniProt A9R6B0, EC 5.3.1.1
  D-glyceraldehyde 3-phosphate = dihydroxyacetone phosphate [RHEA:18585]
  Location: Cytoplasm
  Evidence for the pathway: by sequence model

Sub-pathway: pyruvate from D-glyceraldehyde 3-phosphate
Step 2 of 5: Phosphoglycerate kinase, gene pgk (YpAngola_A3816), UniProt A9R4J2, EC 2.7.2.3
  (2R)-3-phosphoglycerate + ATP = (2R)-3-phospho-glyceroyl phosphate + ADP [RHEA:14801]
  Location: Cytoplasm
  Evidence for the pathway: by sequence model
Step 3 of 5: 2,3-bisphosphoglycerate-dependent phosphoglycerate mutase, gene gpmA (YpAngola_A1407), UniProt A9R3B3, EC 5.4.2.11
  (2R)-2-phosphoglycerate = (2R)-3-phosphoglycerate [RHEA:15901]
  Evidence for the pathway: by sequence model
Step 3 of 5: Probable phosphoglycerate mutase GpmB, gene gpmB (YpAngola_A0813), UniProt A9R032, EC 5.4.2.-
  (2R)-2-phosphoglycerate = (2R)-3-phosphoglycerate [RHEA:15901]
  Evidence for the pathway: by sequence model
Step 4 of 5: Enolase, gene eno (YpAngola_A0979), UniProt A9R1D1, EC 4.2.1.11
  (2R)-2-phosphoglycerate = phosphoenolpyruvate + H2O [RHEA:10164]
  Cofactors: Mg(2+)
  Location: Cytoplasm. Secreted. Cell surface
  Evidence for the pathway: by sequence model
